Protoporphyrin-IX biosynthesis in Shewanella sediminis (strain HAW-EB3)

Class: Porphyrin-containing compound metabolism

Sub-pathway: 5-aminolevulinate from L-glutamyl-tRNA(Glu)
Step 1 of 2: Glutamyl-tRNA reductase, gene hemA (Ssed_3460), UniProt A8FYZ1, EC 1.2.1.70
  (S)-4-amino-5-oxopentanoate + tRNA(Glu) + NADP(+) = L-glutamyl-tRNA(Glu) + NADPH + H(+) [RHEA:12344]
  Evidence for the pathway: by sequence model
Step 2 of 2: Glutamate-1-semialdehyde 2,1-aminomutase, gene hemL (Ssed_1088), UniProt A8FS76, EC 5.4.3.8
  (S)-4-amino-5-oxopentanoate = 5-aminolevulinate [RHEA:14265]
  Cofactors: pyridoxal 5'-phosphate
  Location: Cytoplasm
  Evidence for the pathway: by sequence model

Sub-pathway: coproporphyrinogen-III from 5-aminolevulinate
Step 2 of 4: Porphobilinogen deaminase, gene hemC (Ssed_4133), UniProt A8G0W4, EC 2.5.1.61
  4 porphobilinogen + H2O = hydroxymethylbilane + 4 NH4(+) [RHEA:13185]
  Cofactors: dipyrromethane
  Evidence for the pathway: by sequence model
Step 4 of 4: Uroporphyrinogen decarboxylase, gene hemE (Ssed_0440), UniProt A8FQD0, EC 4.1.1.37
  uroporphyrinogen III + 4 H(+) = coproporphyrinogen III + 4 CO2 [RHEA:19865]
  Location: Cytoplasm
  Function: Catalyzes the decarboxylation of four acetate groups of uroporphyrinogen-III to yield coproporphyrinogen-III.
  Evidence for the pathway: by sequence model

Sub-pathway: protoporphyrinogen-IX from coproporphyrinogen-III (O2 route)
Step 1 of 1: Oxygen-dependent coproporphyrinogen-III oxidase, gene hemF (Ssed_0042), UniProt A8FP82, EC 1.3.3.3
  coproporphyrinogen III + O2 + 2 H(+) = protoporphyrinogen IX + 2 CO2 + 2 H2O [RHEA:18257]
  Cofactors: a divalent metal cation
  Location: Cytoplasm
  Function: Involved in the heme biosynthesis. Catalyzes the aerobic oxidative decarboxylation of propionate groups of rings A and B of coproporphyrinogen-III to yield the vinyl groups in protoporphyrinogen-IX.
  Evidence for the pathway: by sequence model
